EC 1.3.1.18: kynurenate-7,8-dihydrodiol dehydrogenase

Reaction catalysed:
- 7,8-dihydro-7,8-dihydroxykynurenate + NAD(+) = 7,8-dihydroxykynurenate + NADH + H(+)
Class: Oxidoreductases (EC 1.-.-.-) > Acting on the CH-CH group of donors (EC 1.3.-.-) > With NAD(+) or NADP(+) as acceptor (EC 1.3.1.-)
Rhea reactions: 7,8-dihydro-7,8-dihydroxykynurenate + NAD(+) = 7,8-dihydroxykynurenate + NADH + H(+) (RHEA:22248)
